TRIM46
Type: protein
Organism: Homo sapiens
Identifier: Q7Z4K8
Protein name: Tripartite motif-containing protein 46

Curated causal relations that act on it:
1. Ub:E2 (complex: E2 conjugating enzyme, Ubiquitin) up-regulates the activity of TRIM46 by ubiquitination.
  Evidence (PMID 34199813; Homo sapiens): The ubiquitination process is mediated sequentially by three classes of enzymes consisting of a Ub-activating enzyme E1, a Ub-conjugating enzyme E2, and a Ub ligase E3. Ub is first activated by E1 in an adenosine 5′-triphosphate (ATP)-dependent manner t